HOXD9 (homeobox D9)
Signalling relations curated in SPIKE. Organism: Homo sapiens.

Interacts with: PBX1 [PMID 10523646]